Selenocysteinyl-tRNA(Sec) biosynthesis in Buchnera aphidicola subsp. Schizaphis graminum (strain Sg)

Class: Aminoacyl-tRNA biosynthesis

Sub-pathway: L-seryl-tRNA(Sec) from L-serine and tRNA(Sec)
Step 1 of 1: Serine--tRNA ligase, gene serS (BUsg_303), UniProt P81434, EC 6.1.1.11
  tRNA(Ser) + L-serine + ATP = L-seryl-tRNA(Ser) + AMP + diphosphate + H(+) [RHEA:12292]
  tRNA(Sec) + L-serine + ATP = L-seryl-tRNA(Sec) + AMP + diphosphate + H(+) [RHEA:42580]
  Location: Cytoplasm
  Function: Catalyzes the attachment of serine to tRNA(Ser). Is also able to aminoacylate tRNA(Sec) with serine, to form the misacylated tRNA L-seryl-tRNA(Sec), which will be further converted into selenocysteinyl-tRNA(Sec).
  Evidence for the pathway: by sequence model
